# Inositol-3-phosphate synthase (INO1, YJL153C, UniProt P11986); also called MIP synthase, Myo-inositol-1-phosphate synthase, IPS, MI-1-P synthase

Organism: Saccharomyces cerevisiae S288C
EC: 5.5.1.4
Location: Cytoplasm
General function: Involved in inositol-3-phosphate synthase activity
Specific function: D-glucose 6-phosphate = 1D-myo-inositol 3- phosphate

## Reactions
aldehydo-D-glucose 6-phosphate => 1D-myo-inositol 1-phosphate

## Pathways
Inositol phosphate metabolism (PW002495); Inositol phosphate metabolism (ec00562)

## Metabolites
aldehydo-D-glucose 6-phosphate; 1D-myo-inositol 1-phosphate; 1D-myo-inositol 3-phosphate; Glucose 6-phosphate

## Gene Ontology
Function: intramolecular lyase activity; inositol-3-phosphate synthase activity; catalytic activity; binding; isomerase activity
Process: phospholipid metabolic process; phospholipid biosynthetic process; inositol metabolic process; inositol biosynthetic process; metabolic process; small molecule metabolic process; alcohol metabolic process; polyol metabolic process; organophosphate metabolic process

## References
PMID 2642902, PMID 7975896, PMID 8813765, PMID 8641269, PMID 11779862